Equation: D-glyceraldehyde 3-phosphate = dihydroxyacetone phosphate
Left side:
- D-glyceraldehyde 3-phosphate [D-glyceraldehyde 3-phosphate(2−)]: CHEBI:59776; formula C3H5O6P, charge -2; SMILES O=C[C@H](O)COP(=O)([O-])[O-]
Right side:
- dihydroxyacetone phosphate [glycerone phosphate(2−)]: CHEBI:57642; formula C3H5O6P, charge -2; SMILES O=C(CO)COP(=O)([O-])[O-]
Reaction SMILES (left to right): [H]C(=O)[C@H](O)COP(=O)([O-])[O-]>>O=C(CO)COP(=O)([O-])[O-]
Status: approved, chemically balanced.

- Marinobacter nauticus (strain ATCC 700491 / DSM 11845 / VT8) (Marinobacter aquaeolei): tpiA (A1U604; by sequence model)
- Mesocricetus auratus (Golden hamster): TPI1 (P86216; physiological direction left-to-right and right-to-left; by sequence model)
- Mesomycoplasma flocculare (Mycoplasma flocculare): tpiA (P48779; by sequence model)
- Mesomycoplasma hyopneumoniae (Mycoplasma hyopneumoniae): tpiA (P0C0J5; by sequence model)
- Mesomycoplasma hyopneumoniae (strain 232) (Mycoplasma hyopneumoniae): tpiA (P0C0J6; by sequence model)
- Mesomycoplasma hyopneumoniae (strain 7448) (Mycoplasma hyopneumoniae): tpiA (Q4A8R0; by sequence model)
- Mesomycoplasma hyopneumoniae (strain J / ATCC 25934 / NCTC 10110) (Mycoplasma hyopneumoniae): tpiA (Q4AAM8; by sequence model)
- Mesomycoplasma hyorhinis (Mycoplasma hyorhinis): tpiA (P50919; by sequence model)
- Mesorhizobium japonicum (strain LMG 29417 / CECT 9101 / MAFF 303099) (Mesorhizobium loti (strain MAFF 303099)): tpiA (Q98ME7; by sequence model)
- Metallosphaera sedula (strain ATCC 51363 / DSM 5348 / JCM 9185 / NBRC 15509 / TH2): tpiA (A4YGQ6; by sequence model)
- Methanobacterium bryantii: tpiA (O74025; by sequence model)
- Methanobrevibacter smithii (strain ATCC 35061 / DSM 861 / OCM 144 / PS): tpiA (A5ULP6; by sequence model)
- Methanococcoides burtonii (strain DSM 6242 / NBRC 107633 / OCM 468 / ACE-M): tpiA (Q12UK2; by sequence model)
- Methanocorpusculum labreanum (strain ATCC 43576 / DSM 4855 / Z): tpiA (A2SSN5; by sequence model)
- Methanoculleus marisnigri (strain ATCC 35101 / DSM 1498 / JR1): tpiA (A3CV22; by sequence model)
- Methanopyrus kandleri (strain AV19 / DSM 6324 / JCM 9639 / NBRC 100938): tpiA (Q8TUT9; by sequence model)
- Methanosarcina acetivorans (strain ATCC 35395 / DSM 2834 / JCM 12185 / C2A): tpiA (Q8THB0; by sequence model)
- Methanosarcina barkeri (strain Fusaro / DSM 804): tpiA (Q46DY6; by sequence model)
- Methanosarcina mazei (strain ATCC BAA-159 / DSM 3647 / Goe1 / Go1 / JCM 11833 / OCM 88) (Methanosarcina frisia): tpiA (Q8PXE2; by sequence model)
- Methanothermobacter thermautotrophicus (strain ATCC 29096 / DSM 1053 / JCM 10044 / NBRC 100330 / Delta H) (Methanobacterium thermoautotrophicum): tpiA (O27120; by sequence model)
- Methanothermus fervidus (strain ATCC 43054 / DSM 2088 / JCM 10308 / V24 S): tpiA (Q9UWN5; by sequence model)
- Methylobacillus flagellatus (strain ATCC 51484 / DSM 6875 / VKM B-1610 / KT): tpiA (Q1GZK6; by sequence model)
- Methylococcus capsulatus (strain ATCC 33009 / NCIMB 11132 / Bath): tpiA (Q60B10; by sequence model)
- Moorella thermoacetica (strain ATCC 39073 / JCM 9320): tpiA (Q2RLU0; by sequence model)
- Moraxella sp: tpiA (Q01893; by sequence model)
- Mus musculus (Mouse): Tpi1 (P17751; physiological direction left-to-right and right-to-left; by sequence model)
- Mycobacterium avium (strain 104): tpiA (A0QHY3; by sequence model)
- Mycobacterium bovis (strain ATCC BAA-935 / AF2122/97): tpiA (P66941; by sequence model)
- Mycobacterium bovis (strain BCG / Pasteur 1173P2): tpiA (A1KIM7; by sequence model)
- Mycobacterium leprae (strain TN): tpiA (P46711; by sequence model)
- Mycobacterium marinum (strain ATCC BAA-535 / M): tpiA (B2HP86; by sequence model)
- Mycobacterium sp. (strain JLS): tpiA (A3PZA3; by sequence model)
- Mycobacterium sp. (strain KMS): tpiA (A1UFP1; by sequence model)
- Mycobacterium sp. (strain MCS): tpiA (Q1B9C0; by sequence model)
- Mycobacterium tuberculosis (strain ATCC 25177 / H37Ra): tpiA (A5U2E0; by sequence model)
- Mycobacterium tuberculosis (strain CDC 1551 / Oshkosh): tpiA (P9WG42; by sequence model)
- Mycobacterium ulcerans (strain Agy99): tpiA (A0PPN4; by sequence model)
- Mycobacteroides abscessus (strain ATCC 19977 / DSM 44196 / CCUG 20993 / CIP 104536 / JCM 13569 / NCTC 13031 / TMC 1543 / L948) (Mycobacterium abscessus): tpiA (B1MC85; by sequence model)
- Mycolicibacterium gilvum (strain PYR-GCK) (Mycobacterium gilvum (strain PYR-GCK)): tpiA (A4TC25; by sequence model)
- Mycolicibacterium paratuberculosis (strain ATCC BAA-968 / K-10) (Mycobacterium paratuberculosis): tpiA (Q741C5; by sequence model)
- Mycolicibacterium vanbaalenii (strain DSM 7251 / JCM 13017 / BCRC 16820 / KCTC 9966 / NRRL B-24157 / PYR-1) (Mycobacterium vanbaalenii): tpiA (A1T8L2; by sequence model)
- Mycoplasma capricolum subsp. capricolum (strain California kid / ATCC 27343 / NCTC 10154): tpiA (Q2SRB2; by sequence model)
- Mycoplasma mobile (strain ATCC 43663 / 163K / NCTC 11711) (Mesomycoplasma mobile): tpiA (Q6KHM5; by sequence model)
- Mycoplasma mycoides subsp. mycoides SC (strain CCUG 32753 / NCTC 10114 / PG1): tpiA (Q6MSF2; by sequence model)
- Mycoplasmoides gallisepticum (strain R(low / passage 15 / clone 2)) (Mycoplasma gallisepticum): tpiA (Q7NAQ4; by sequence model)
- Mycoplasmoides genitalium (strain ATCC 33530 / DSM 19775 / NCTC 10195 / G37) (Mycoplasma genitalium): tpiA (P47670; by sequence model)
- Mycoplasmoides pirum (Mycoplasma pirum): tpiA (P47721; by sequence model)
- Mycoplasmoides pneumoniae (strain ATCC 29342 / M129 / Subtype 1) (Mycoplasma pneumoniae): tpiA (P78010; by sequence model)
- Mycoplasmopsis agalactiae (strain NCTC 10123 / CIP 59.7 / PG2) (Mycoplasma agalactiae): tpiA (A5IYV3; by sequence model)
- Mycoplasmopsis pulmonis (strain UAB CTIP) (Mycoplasma pulmonis): tpiA (Q98QA8; by sequence model)
- Mycoplasmopsis synoviae (strain 53) (Mycoplasma synoviae): tpiA (Q4A5S6; by sequence model)
- Myxococcus xanthus (strain DK1622): tpiA (Q1D8I9; by sequence model)
- Natranaerobius thermophilus (strain ATCC BAA-1301 / DSM 18059 / JW/NM-WN-LF): tpiA (B2A6Z3; by sequence model)
- Neisseria meningitidis serogroup A / serotype 4A (strain DSM 15465 / Z2491): tpiA (Q9JW31; by sequence model)
- Neisseria meningitidis serogroup B (strain ATCC BAA-335 / MC58): tpiA (Q9JXT8; by sequence model)
- Neurospora crassa (strain ATCC 24698 / 74-OR23-1A / CBS 708.71 / DSM 1257 / FGSC 987): tpi-1 (Q7S2Z9)
- Nicotiana plumbaginifolia (Leadwort-leaved tobacco) (Tex-Mex tobacco): (P19118; by sequence model)
- Nitratidesulfovibrio vulgaris (strain ATCC 29579 / DSM 644 / CCUG 34227 / NCIMB 8303 / VKM B-1760 / Hildenborough) (Desulfovibrio vulgaris): tpiA (Q72BF9; by sequence model)
- Nitratidesulfovibrio vulgaris (strain DP4) (Desulfovibrio vulgaris): tpiA (A1VDB2; by sequence model)
- Nitratidesulfovibrio vulgaris (strain DSM 19637 / Miyazaki F) (Desulfovibrio vulgaris): tpiA (B8DJI3; by sequence model)
- Nitratiruptor sp. (strain SB155-2): tpiA (A6Q538; by sequence model)
- Nitrosococcus oceani (strain ATCC 19707 / BCRC 17464 / JCM 30415 / NCIMB 11848 / C-107): tpiA (Q3J827; by sequence model)
- Nitrosomonas europaea (strain ATCC 19718 / CIP 103999 / KCTC 2705 / NBRC 14298): tpiA (Q82TU1; by sequence model)
- Nitrosomonas eutropha (strain DSM 101675 / C91 / Nm57): tpiA (Q0AHK2; by sequence model)
- Nocardia farcinica (strain IFM 10152): tpiA (Q5YTQ6; by sequence model)
- Nostoc punctiforme (strain ATCC 29133 / PCC 73102): tpiA (B2JA20; by sequence model)
- Nostoc sp. (strain PCC 7120 / SAG 25.82 / UTEX 2576): tpiA (Q8YP17; by sequence model)
- Oceanobacillus iheyensis (strain DSM 14371 / CIP 107618 / JCM 11309 / KCTC 3954 / HTE831): tpiA (Q8ENP4; by sequence model)
- Oleidesulfovibrio alaskensis (strain ATCC BAA-1058 / DSM 17464 / G20) (Desulfovibrio alaskensis): tpiA (Q30ZW0; by sequence model)
- Onion yellows phytoplasma (strain OY-M): tpiA (Q6YR48; by sequence model)
- Orientia tsutsugamushi (strain Boryong) (Rickettsia tsutsugamushi): tpiA (A5CC41; by sequence model)
- Orientia tsutsugamushi (strain Ikeda) (Rickettsia tsutsugamushi): tpiA (B3CTU9; by sequence model)
- Oryza sativa subsp. japonica (Rice): TPI (P48494)
- Oryzias latipes (Japanese rice fish) (Japanese killifish): tpi1 (Q589R5; by sequence model)
- Pan troglodytes (Chimpanzee): TPI1 (P60175; physiological direction left-to-right and right-to-left; by sequence model)
- Parabacteroides distasonis (strain ATCC 8503 / DSM 20701 / CIP 104284 / JCM 5825 / NCTC 11152): tpiA (A6LFF0; by sequence model)
- Paracidovorax citrulli (strain AAC00-1) (Acidovorax citrulli): tpiA (A1TLL4; by sequence model)
- Paracoccidioides lutzii (strain ATCC MYA-826 / Pb01) (Paracoccidioides brasiliensis): TPI1 (Q96VN5)
- Parasynechococcus marenigrum (strain WH8102): tpiA (Q7U804; by sequence model)
- Pasteurella multocida (strain Pm70): tpiA (P57936; by sequence model)
- Pectobacterium atrosepticum (strain SCRI 1043 / ATCC BAA-672) (Erwinia carotovora subsp. atroseptica): tpiA (Q6CZ81; by sequence model)
- Pediococcus pentosaceus (strain ATCC 25745 / CCUG 21536 / LMG 10740 / 183-1w): tpiA (Q03GW6; by sequence model)
- Pelobacter propionicus (strain DSM 2379 / NBRC 103807 / OttBd1): tpiA (A1APN8; by sequence model)
- Pelodictyon phaeoclathratiforme (strain DSM 5477 / BU-1): tpiA (B4SBF7; by sequence model)
- Petunia hybrida (Petunia): TPIP1 (P48495)
- Phocaeicola vulgatus (strain ATCC 8482 / DSM 1447 / JCM 5826 / CCUG 4940 / NBRC 14291 / NCTC 11154) (Bacteroides vulgatus): tpiA (A6KXL2; by sequence model)
- Photorhabdus laumondii subsp. laumondii (strain DSM 15139 / CIP 105565 / TT01) (Photorhabdus luminescens subsp. laumondii): tpiA (Q7MYB3; by sequence model)
- Phytoplasma australiense: tpiA (B1VA75; by sequence model)
- Picosynechococcus sp. (strain ATCC 27264 / PCC 7002 / PR-6) (Agmenellum quadruplicatum): tpiA (B1XPX4; by sequence model)
- Pinus pinaster (Maritime pine): (P81666; by sequence model)
- Plasmodium falciparum (isolate 3D7): TPI (Q7KQM0; physiological direction left-to-right; by similarity)
- Platanus orientalis (Oriental plane-tree): (P85814; by similarity)
- Polynucleobacter asymbioticus (strain DSM 18221 / CIP 109841 / QLW-P1DMWA-1) (Polynucleobacter necessarius subsp. asymbioticus): tpiA (A4SXQ5; by sequence model)
- Polynucleobacter necessarius subsp. necessarius (strain STIR1): tpiA (B1XUJ6; by sequence model)
- Pongo abelii (Sumatran orangutan) (Pongo pygmaeus abelii): TPI1 (Q5R928; physiological direction left-to-right and right-to-left; by sequence model)
- Porphyromonas gingivalis (strain ATCC 33277 / DSM 20709 / CIP 103683 / JCM 12257 / NCTC 11834 / 2561): tpiA (B2RII9; by sequence model)
- Porphyromonas gingivalis (strain ATCC BAA-308 / W83): tpiA (Q7MWI7; by sequence model)
- Priestia megaterium (strain DSM 319 / IMG 1521) (Bacillus megaterium): tpiA (P35144; by sequence model)
- Procambarus clarkii (Red swamp crayfish) (Cambarus clarkii): (F5A6E9; by sequence model)
- Prochlorococcus marinus (strain AS9601): tpiA (A2BRB4; by sequence model)
- Prochlorococcus marinus (strain MIT 9211): tpiA (A9BAK7; by sequence model)
- Prochlorococcus marinus (strain MIT 9215): tpiA (A8G507; by sequence model)
- Prochlorococcus marinus (strain MIT 9301): tpiA (A3PD39; by sequence model)
- Prochlorococcus marinus (strain MIT 9303): tpiA (A2C9H8; by sequence model)
- Prochlorococcus marinus (strain MIT 9312): tpiA (Q31AR4; by sequence model)
- Prochlorococcus marinus (strain MIT 9313): tpiA (Q7V7D2; by sequence model)
- Prochlorococcus marinus (strain MIT 9515): tpiA (A2BWF0; by sequence model)
- Prochlorococcus marinus (strain NATL1A): tpiA (A2C2B2; by sequence model)
- Prochlorococcus marinus (strain NATL2A): tpiA (Q46KV4; by sequence model)
- Prochlorococcus marinus (strain SARG / CCMP1375 / SS120): tpiA (Q7VC41; by sequence model)
- Prochlorococcus marinus subsp. pastoris (strain CCMP1986 / NIES-2087 / MED4): tpiA (Q7V1N4; by sequence model)
- Prosthecochloris aestuarii (strain DSM 271 / SK 413): tpiA (B4S9B0; by sequence model)
- Proteus mirabilis (strain HI4320): tpiA (B4F161; by sequence model)
- Protochlamydia amoebophila (strain UWE25): tpiA (Q6MD24; by sequence model)
- Pseudoalteromonas translucida (strain TAC 125): tpiA (Q3IE60; by sequence model)
- Pseudomonas aeruginosa (strain ATCC 15692 / DSM 22644 / CIP 104116 / JCM 14847 / LMG 12228 / 1C / PRS 101 / PAO1): tpiA (Q9HV51; by sequence model)
- Pseudomonas aeruginosa (strain LESB58): tpiA (B7V1G0; by sequence model)
- Pseudomonas aeruginosa (strain UCBPP-PA14): tpiA (Q02FS4; by sequence model)
- Pseudomonas entomophila (strain DSM 28517 / CCUG 61470 / CECT 7985 / L48): tpiA (Q1IF47; by sequence model)
- Pseudomonas fluorescens (strain ATCC BAA-477 / NRRL B-23932 / Pf-5): tpiA (Q4KIF9; by sequence model)
- Pseudomonas fluorescens (strain Pf0-1): tpiA (Q3KI88; by sequence model)
- Pseudomonas paraeruginosa (strain DSM 24068 / PA7) (Pseudomonas aeruginosa (strain PA7)): tpiA (A6VCK5; by sequence model)
- Pseudomonas putida (strain ATCC 47054 / DSM 6125 / CFBP 8728 / NCIMB 11950 / KT2440): tpiA (Q88DV4; by sequence model)
- Pseudomonas putida (strain ATCC 700007 / DSM 6899 / JCM 31910 / BCRC 17059 / LMG 24140 / F1): tpiA (A5W991; by sequence model)
- Pseudomonas putida (strain GB-1): tpiA (B0KHY2; by sequence model)
- Pseudomonas putida (strain W619): tpiA (B1J266; by sequence model)
- Pseudomonas savastanoi pv. phaseolicola (strain 1448A / Race 6) (Pseudomonas syringae pv. phaseolicola (strain 1448A / Race 6)): tpiA (Q48E73; by sequence model)
- Pseudomonas syringae pv. syringae (strain B728a): tpiA (P95576; by sequence model)
- Pseudomonas syringae pv. tomato (strain ATCC BAA-871 / DC3000): tpiA (Q87WQ1; by sequence model)
- Psychrobacter arcticus (strain DSM 17307 / VKM B-2377 / 273-4): tpiA (Q4FVL9; by sequence model)
- Psychrobacter cryohalolentis (strain ATCC BAA-1226 / DSM 17306 / VKM B-2378 / K5): tpiA (Q1QEP9; by sequence model)
- Psychrobacter sp. (strain PRwf-1): tpiA (A5WBS1; by sequence model)
- Psychromonas ingrahamii (strain DSM 17664 / CCUG 51855 / 37): tpiA (A1SWS5; by sequence model)
- Pyrobaculum aerophilum (strain ATCC 51768 / DSM 7523 / JCM 9630 / CIP 104966 / NBRC 100827 / IM2): tpiA (Q8ZX28; by sequence model)
- Pyrobaculum arsenaticum (strain DSM 13514 / JCM 11321 / PZ6): tpiA (A4WIJ6; by sequence model)
- Pyrobaculum calidifontis (strain DSM 21063 / JCM 11548 / VA1): tpiA (A3MUC6; by sequence model)
- Pyrobaculum islandicum (strain DSM 4184 / JCM 9189 / GEO3): tpiA (A1RUV7; by sequence model)
- Pyrococcus abyssi (strain GE5 / Orsay): tpiA (Q9UXX2; by sequence model)
- Pyrococcus furiosus (strain ATCC 43587 / DSM 3638 / JCM 8422 / Vc1): tpiA (P62002; by sequence model)
- Pyrococcus horikoshii (strain ATCC 700860 / DSM 12428 / JCM 9974 / NBRC 100139 / OT-3): tpiA (O59536; by sequence model)
- Pyrococcus woesei: tpiA (P62003; by sequence model)
- Ralstonia nicotianae (strain ATCC BAA-1114 / GMI1000) (Ralstonia solanacearum): tpiA (Q8XXP9; by sequence model)
- Rattus norvegicus (Rat): Tpi1 (P48500; physiological direction left-to-right and right-to-left; by sequence model)
- Rhizobium etli (strain ATCC 51251 / DSM 11541 / JCM 21823 / NBRC 15573 / CFN 42): tpiA (P96985; by sequence model); tpiA (Q2K869; by sequence model)
- Rhizobium meliloti (strain 1021) (Ensifer meliloti) (Sinorhizobium meliloti): tpiA (Q92QA1; by sequence model)
- Rhodococcus jostii (strain RHA1): tpiA (Q0S0J3; by sequence model)
- Rhodopirellula baltica (strain DSM 10527 / NCIMB 13988 / SH1): tpiA (Q7UP89; by sequence model)
- Rhodopseudomonas palustris (strain BisA53): tpiA (Q07NF3; by sequence model)
- Rhodopseudomonas palustris (strain BisB18): tpiA (Q215B4; by sequence model)
- Roseiflexus castenholzii (strain DSM 13941 / HLO8): tpiA (A7NI03; by sequence model)
- Roseiflexus sp. (strain RS-1): tpiA (A5UZW4; by sequence model)
- Rubrobacter xylanophilus (strain DSM 9941 / JCM 11954 / NBRC 16129 / PRD-1): tpiA (Q1AUH8; by sequence model)
- Ruegeria pomeroyi (strain ATCC 700808 / DSM 15171 / DSS-3) (Silicibacter pomeroyi): tpiA (Q5LQ75; by sequence model)
- Ruegeria sp. (strain TM1040) (Silicibacter sp.): tpiA (Q1GIL9; by sequence model)
- Ruthia magnifica subsp. Calyptogena magnifica: tpiA (A1AXX3; by sequence model)
- Saccharolobus solfataricus (strain ATCC 35092 / DSM 1617 / JCM 11322 / P2) (Sulfolobus solfataricus): tpiA (Q97VM8; by sequence model)
- Saccharomyces cerevisiae (strain ATCC 204508 / S288c) (Baker's yeast): TPI1 (P00942)
- Saccharopolyspora erythraea (strain ATCC 11635 / DSM 40517 / JCM 4748 / NBRC 13426 / NCIMB 8594 / NRRL 2338): tpiA (A4FBM6; by sequence model)
- Salmonella agona (strain SL483): tpiA (B5F0R2; by sequence model)
- Salmonella choleraesuis (strain SC-B67): tpiA (Q57HD6; by sequence model)
- Salmonella dublin (strain CT_02021853): tpiA (B5FPS9; by sequence model)
- Salmonella enteritidis PT4 (strain P125109): tpiA (B5QX14; by sequence model)
- Salmonella gallinarum (strain 287/91 / NCTC 13346): tpiA (B5RF90; by sequence model)
- Salmonella heidelberg (strain SL476): tpiA (B4TCL7; by sequence model)
- Salmonella newport (strain SL254): tpiA (B4T0S7; by sequence model)
- Salmonella paratyphi A (strain AKU_12601): tpiA (B5BJJ8; by sequence model)
- Salmonella paratyphi A (strain ATCC 9150 / SARB42): tpiA (Q5PJE0; by sequence model)
- Salmonella paratyphi B (strain ATCC BAA-1250 / SPB7): tpiA (A9MZG8; by sequence model)
- Salmonella schwarzengrund (strain CVM19633): tpiA (B4TPU2; by sequence model)
- Salmonella typhi: tpiA (Q8Z2Y2; by sequence model)
- Salmonella typhimurium (strain LT2 / SGSC1412 / ATCC 700720): tpiA (Q8ZKP7; by sequence model)
- Schistosoma japonicum (Blood fluke): TPI (Q27775)
- Schistosoma mansoni (Blood fluke): TPI (P48501)
- Schizosaccharomyces pombe (strain 972 / ATCC 24843) (Fission yeast): tpi1 (P07669; curator inference; PMID:3912263)
- Scylla paramamosain (Mud crab): (A0A1L5YRA2; by sequence model)
- Secale cereale (Rye): (P46225); (P46226)
- Serratia proteamaculans (strain 568): tpiA (A8GLA8; by sequence model)
- Shewanella amazonensis (strain ATCC BAA-1098 / SB2B): tpiA (A1S458; by sequence model)
- Shewanella baltica (strain OS155 / ATCC BAA-1091): tpiA (A3D7L0; by sequence model)
- Shewanella baltica (strain OS185): tpiA (A6WRH2; by sequence model)
- Shewanella baltica (strain OS195): tpiA (A9KZX5; by sequence model)
- Shewanella denitrificans (strain OS217 / ATCC BAA-1090 / DSM 15013): tpiA (Q12QI5; by sequence model)
- Shewanella frigidimarina (strain NCIMB 400): tpiA (Q086H6; by sequence model)
- Shewanella halifaxensis (strain HAW-EB4): tpiA (B0TQA6; by sequence model)
- Shewanella loihica (strain ATCC BAA-1088 / PV-4): tpiA (A3QGU9; by sequence model)
- Shewanella oneidensis (strain ATCC 700550 / JCM 31522 / CIP 106686 / LMG 19005 / NCIMB 14063 / MR-1): tpiA (Q8EHL9; by sequence model)
- Shewanella pealeana (strain ATCC 700345 / ANG-SQ1): tpiA (A8H744; by sequence model)
- Shewanella piezotolerans (strain WP3 / JCM 13877): tpiA (B8CKG9; by sequence model)
- Shewanella putrefaciens (strain CN-32 / ATCC BAA-453): tpiA (A4Y9C4; by sequence model)
- Shewanella sediminis (strain HAW-EB3): tpiA (A8FYS4; by sequence model)
- Shewanella sp. (strain ANA-3): tpiA (A0KTZ2; by sequence model)
- Shewanella sp. (strain MR-4): tpiA (Q0HLG5; by sequence model)
- Shewanella sp. (strain MR-7): tpiA (Q0HXR9; by sequence model)
- Shewanella sp. (strain W3-18-1): tpiA (A1RGX1; by sequence model)
- Shewanella woodyi (strain ATCC 51908 / MS32): tpiA (B1KRR4; by sequence model)
- Shigella boydii serotype 18 (strain CDC 3083-94 / BS512): tpiA (B2TVR1; by sequence model)
- Shigella boydii serotype 4 (strain Sb227): tpiA (Q31U71; by sequence model)
- Shigella dysenteriae serotype 1 (strain Sd197): tpiA (Q32A84; by sequence model)
- Shigella flexneri: tpiA (P0A861; by sequence model)
- Shigella flexneri serotype 5b (strain 8401): tpiA (Q0SZA9; by sequence model)
- Shigella sonnei (strain Ss046): tpiA (Q3YV59; by sequence model)
- Shouchella clausii (strain KSM-K16) (Alkalihalobacillus clausii): tpiA (Q5WDK7; by sequence model)
- Sodalis glossinidius (strain morsitans): tpiA (Q2NQX4; by sequence model)
- Solibacter usitatus (strain Ellin6076): tpiA (Q01SE4; by sequence model)
- Spinacia oleracea (Spinach): TPIP1 (P48496)
- Staphylococcus aureus: tpiA (P68823; by sequence model)
- Staphylococcus aureus (strain COL): tpiA (Q5HHP3; by sequence model)
- Staphylococcus aureus (strain JH1): tpiA (A6TZQ3; by sequence model)
- Staphylococcus aureus (strain JH9): tpiA (A5IQX8; by sequence model)
- Staphylococcus aureus (strain MRSA252): tpiA (Q6GIL6; by sequence model)
- Staphylococcus aureus (strain MSSA476): tpiA (Q6GB56; by sequence model)
- Staphylococcus aureus (strain MW2): tpiA (P68824; by sequence model)
- Staphylococcus aureus (strain Mu3 / ATCC 700698): tpiA (A7WZS8; by sequence model)
- Staphylococcus aureus (strain Mu50 / ATCC 700699): tpiA (P68822; by sequence model)
- Staphylococcus aureus (strain N315): tpiA (P99133; by sequence model)
- Staphylococcus aureus (strain NCTC 8325 / PS 47): tpiA (Q2G030; by sequence model)
- Staphylococcus aureus (strain Newman): tpiA (A6QF83; by sequence model)
- Staphylococcus aureus (strain USA300 / TCH1516): tpiA (A8Z1A2; by sequence model)
- Staphylococcus aureus (strain USA300): tpiA (Q2FIL9; by sequence model)
- Staphylococcus aureus (strain bovine RF122 / ET3-1): tpiA (Q2YSF0; by sequence model)
- Staphylococcus epidermidis (strain ATCC 12228 / FDA PCI 1200): tpiA (Q8CTD5; by sequence model)
- Staphylococcus epidermidis (strain ATCC 35984 / DSM 28319 / BCRC 17069 / CCUG 31568 / BM 3577 / RP62A): tpiA (Q5HQV2; by sequence model)
- Staphylococcus haemolyticus (strain JCSC1435): tpiA (Q4L4K5; by sequence model)
- Staphylococcus saprophyticus subsp. saprophyticus (strain ATCC 15305 / DSM 20229 / NCIMB 8711 / NCTC 7292 / S-41): tpiA (Q49W01; by sequence model)
- Stellaria longipes (Longstalk starwort) (Alsine longipes): TPI (P48497)
- Stenotrophomonas maltophilia (strain K279a): tpiA (B2FNY1; by sequence model)
- Stenotrophomonas maltophilia (strain R551-3): tpiA (B4SQT8; by sequence model)
- Streptococcus agalactiae serotype III (strain NEM316): tpiA (Q8E644; by sequence model)
- Streptococcus agalactiae serotype Ia (strain ATCC 27591 / A909 / CDC SS700): tpiA (Q3K1U3; by sequence model)
- Streptococcus agalactiae serotype V (strain ATCC BAA-611 / 2603 V/R): tpiA (Q8E0H0; by sequence model)
- Streptococcus equi subsp. zooepidemicus (strain MGCS10565): tpiA (B4U3U0; by sequence model)
- Streptococcus gordonii (strain Challis / ATCC 35105 / BCRC 15272 / CH1 / DL1 / V288): tpiA (A8AWA1; by sequence model)
- Streptococcus mutans serotype c (strain ATCC 700610 / UA159): tpiA (P72484; by sequence model)
- Streptococcus pneumoniae (strain ATCC BAA-255 / R6): tpiA (P66943; by sequence model)
- Streptococcus pneumoniae (strain Hungary19A-6): tpiA (B1ICZ4; by sequence model)
- Streptococcus pneumoniae serotype 19F (strain G54): tpiA (B5E6L7; by sequence model)
- Streptococcus pneumoniae serotype 2 (strain D39 / NCTC 7466): tpiA (Q04JH4; by sequence model)
- Streptococcus pneumoniae serotype 4 (strain ATCC BAA-334 / TIGR4): tpiA (P66942; by sequence model)
- Streptococcus pyogenes serotype M1: tpiA (P69887; by sequence model)
- Streptococcus pyogenes serotype M12 (strain MGAS2096): tpiA (Q1JCT5; by sequence model)
- Streptococcus pyogenes serotype M12 (strain MGAS9429): tpiA (Q1JMR2; by sequence model)
- Streptococcus pyogenes serotype M18 (strain MGAS8232): tpiA (Q8P1W3; by sequence model)
- Streptococcus pyogenes serotype M2 (strain MGAS10270): tpiA (Q1JHV5; by sequence model)
- Streptococcus pyogenes serotype M28 (strain MGAS6180): tpiA (Q48UK4; by sequence model)
- Streptococcus pyogenes serotype M3 (strain ATCC BAA-595 / MGAS315): tpiA (P0DG10; by sequence model)
- Streptococcus pyogenes serotype M3 (strain SSI-1): tpiA (P0DG11; by sequence model)
- Streptococcus pyogenes serotype M4 (strain MGAS10750): tpiA (Q1J7N3; by sequence model)
- Streptococcus pyogenes serotype M49 (strain NZ131): tpiA (B5XKI2; by sequence model)
- Streptococcus pyogenes serotype M5 (strain Manfredo): tpiA (A2RFQ3; by sequence model)
- Streptococcus pyogenes serotype M6 (strain ATCC BAA-946 / MGAS10394): tpiA (Q5XD48; by sequence model)
- Streptococcus suis (strain 05ZYH33): tpiA (A4VTQ8; by sequence model)
- Streptococcus suis (strain 98HAH33): tpiA (A4VZZ4; by sequence model)
- Streptococcus thermophilus (strain ATCC BAA-250 / LMG 18311): tpiA (Q8VVC1; by sequence model)
- Streptococcus thermophilus (strain ATCC BAA-491 / LMD-9): tpiA (Q03LW9; by sequence model)
- Streptococcus thermophilus (strain CNRZ 1066): tpiA (Q5M100; by sequence model)
- Streptomyces avermitilis (strain ATCC 31267 / DSM 46492 / JCM 5070 / NBRC 14893 / NCIMB 12804 / NRRL 8165 / MA-4680): tpiA (Q829W1; by sequence model)
- Stutzerimonas stutzeri (strain A1501) (Pseudomonas stutzeri): tpiA (A4VPP4; by sequence model)
- Sulfolobus acidocaldarius (strain ATCC 33909 / DSM 639 / JCM 8929 / NBRC 15157 / NCIMB 11770): tpiA (Q4JCD8; by sequence model)
- Sulfurimonas denitrificans (strain ATCC 33889 / DSM 1251) (Thiomicrospira denitrificans (strain ATCC 33889 / DSM 1251)): tpiA (Q30PQ5; by similarity)
- Sulfurisphaera tokodaii (strain DSM 16993 / JCM 10545 / NBRC 100140 / 7) (Sulfolobus tokodaii): tpiA (Q96YZ9; by sequence model)
- Sulfurovum sp. (strain NBC37-1): tpiA (A6QCD3; by sequence model)
- Sus scrofa (Pig): TPI1 (Q29371; physiological direction left-to-right and right-to-left; by sequence model)
- Symbiobacterium thermophilum (strain DSM 24528 / JCM 14929 / IAM 14863 / T): tpiA (Q67SW4; by sequence model)
- Synechococcus sp. (strain CC9311): tpiA (Q0IAV3; by sequence model)
- Synechococcus sp. (strain CC9902): tpiA (Q3AYN1; by sequence model)
- Synechococcus sp. (strain JA-2-3B'a(2-13)) (Cyanobacteria bacterium Yellowstone B-Prime): tpiA (Q2JJQ9; by sequence model)
- Synechococcus sp. (strain JA-3-3Ab) (Cyanobacteria bacterium Yellowstone A-Prime): tpiA (Q2JX75; by sequence model)
- Synechococcus sp. (strain RCC307): tpiA (A5GSL8; by sequence model)
- Synechococcus sp. (strain WH7803): tpiA (A5GLP6; by sequence model)
- Synechocystis sp. (strain ATCC 27184 / PCC 6803 / Kazusa): tpiA (Q59994; by sequence model)
- Syntrophotalea carbinolica (strain DSM 2380 / NBRC 103641 / GraBd1) (Pelobacter carbinolicus): tpiA (Q3A4X5; by sequence model)
- Taenia solium (Pork tapeworm): (Q9GTX8)
- Thermoanaerobacter pseudethanolicus (strain ATCC 33223 / 39E) (Clostridium thermohydrosulfuricum): tpiA (B0K880; by sequence model)
- Thermoanaerobacter sp. (strain X514): tpiA (B0K6X4; by sequence model)
- Thermococcus kodakarensis (strain ATCC BAA-918 / JCM 12380 / KOD1) (Pyrococcus kodakaraensis (strain KOD1)): tpiA (Q5JHG3; by sequence model)
- Thermodesulfovibrio yellowstonii (strain ATCC 51303 / DSM 11347 / YP87): tpiA (B5YL53; by sequence model)
- Thermoplasma acidophilum (strain ATCC 25905 / DSM 1728 / JCM 9062 / NBRC 15155 / AMRC-C165): tpiA (Q9HLB6; by sequence model)
- Thermoplasma volcanium (strain ATCC 51530 / DSM 4299 / JCM 9571 / NBRC 15438 / GSS1): tpiA (Q978V5; by sequence model)
- Thermoproteus tenax (strain ATCC 35583 / DSM 2078 / JCM 9277 / NBRC 100435 / Kra 1): tpiA (Q8NKN9; by sequence model)
- Thermosynechococcus vestitus (strain NIES-2133 / IAM M-273 / BP-1): tpiA (Q8DKA0; by sequence model)
- Thermotoga maritima (strain ATCC 43589 / DSM 3109 / JCM 10099 / NBRC 100826 / MSB8): pgk/tpi (P36204)
- Thermus thermophilus (strain ATCC 27634 / DSM 579 / HB8): tpiA (Q5SJR1; by sequence model)
- Thermus thermophilus (strain ATCC BAA-163 / DSM 7039 / HB27): tpiA (Q72K37; by sequence model)
- Thiobacillus denitrificans (strain ATCC 25259 / T1): tpiA (Q3SJQ7; by sequence model)
- Treponema denticola (strain ATCC 35405 / DSM 14222 / CIP 103919 / JCM 8153 / KCTC 15104): tpiA (Q73NB9; by sequence model)
- Treponema pallidum (strain DSM 117211 / Nichols): tpiA (O83548; by sequence model)
- Treponema pallidum subsp. pallidum (strain SS14): tpiA (B2S3C9; by sequence model)
- Trichlorobacter lovleyi (strain ATCC BAA-1151 / DSM 17278 / SZ) (Geobacter lovleyi): tpiA (B3E9Q8; by sequence model)
- Trichodesmium erythraeum (strain IMS101): tpiA (Q115Y7; by sequence model)
- Trichormus variabilis (strain ATCC 29413 / PCC 7937) (Anabaena variabilis): tpiA (Q3M7Y8; by sequence model)
- Tropheryma whipplei (strain TW08/27) (Whipple's bacillus): tpiA (Q83HP9; by sequence model)
- Tropheryma whipplei (strain Twist) (Whipple's bacillus): tpiA (Q83GI1; by sequence model)
- Trypanosoma brucei brucei: (P04789)
- Trypanosoma cruzi: (P52270)
- Ureaplasma parvum serovar 3 (strain ATCC 27815 / 27 / NCTC 11736): tpiA (B1AIG9; by sequence model)
- Ureaplasma parvum serovar 3 (strain ATCC 700970): tpiA (Q9PQW2; by sequence model)
- Vesicomyosocius okutanii subsp. Calyptogena okutanii (strain HA): tpiA (A5CVF7; by sequence model)
- Vibrio cholerae serotype O1 (strain ATCC 39315 / El Tor Inaba N16961): tpiA (Q9KNR1; by sequence model)
- Vibrio parahaemolyticus serotype O3:K6 (strain RIMD 2210633): tpiA (Q87T31; by sequence model)
- Vibrio sp. (strain ANT-300): tpiA (Q56738; by sequence model)
- Vibrio vulnificus (strain CMCP6): tpiA (Q8DCQ3; by sequence model)
- Vibrio vulnificus (strain YJ016): tpiA (Q7MH47; by sequence model)
- Wigglesworthia glossinidia brevipalpis: tpiA (Q8D2T0; by sequence model)
- Wolbachia pipientis subsp. Culex pipiens (strain wPip): tpiA (B3CPY7; by sequence model)
- Wolbachia pipientis wMel: tpiA (Q73IR2; by sequence model)
- Wolbachia sp. subsp. Brugia malayi (strain TRS): tpiA (Q5GSM8; by sequence model)
- Wolinella succinogenes (strain ATCC 29543 / DSM 1740 / CCUG 13145 / JCM 31913 / LMG 7466 / NCTC 11488 / FDC 602W) (Vibrio succinogenes): tpiA (Q7MA77; by sequence model)
- Xanthobacter flavus: tpiA (P96190; by sequence model)
- Xanthobacter versatilis: tpiA (A7INK7; by sequence model)
- Xanthomonas campestris pv. campestris (strain 8004): tpiA (Q4UWC0; by sequence model)
- Xanthomonas campestris pv. campestris (strain ATCC 33913 / DSM 3586 / NCPPB 528 / LMG 568 / P 25): tpiA (Q8P7T0; by sequence model)
- Xanthomonas citri pv. citri (strain 306): tpiA (Q8PJ38; by sequence model)
- Xanthomonas euvesicatoria pv. vesicatoria (strain 85-10) (Xanthomonas campestris pv. vesicatoria): tpiA (Q3BRM7; by sequence model)
- Xanthomonas oryzae pv. oryzae (strain MAFF 311018): tpiA (Q2P0V3; by sequence model)
- Xanthomonas oryzae pv. oryzae (strain PXO99A): tpiA (B2SVM1; by sequence model)
- Xenopus laevis (African clawed frog): tpi1 (Q7ZWN5; physiological direction left-to-right and right-to-left; by sequence model)
- Xenopus tropicalis (Western clawed frog) (Silurana tropicalis): tpi1 (B0BM40; physiological direction left-to-right and right-to-left; by sequence model)
- Xylella fastidiosa (strain 9a5c): tpiA (Q9PGJ7; by sequence model)
- Xylella fastidiosa (strain M12): tpiA (B0U1W3; by sequence model)
- Xylella fastidiosa (strain M23): tpiA (B2I782; by sequence model)
- Xylella fastidiosa (strain Temecula1 / ATCC 700964): tpiA (Q87EQ7; by sequence model)
- Yarrowia lipolytica (strain CLIB 122 / E 150) (Yeast) (Candida lipolytica): TPI1 (Q6C2T9)
- Yersinia enterocolitica serotype O:8 / biotype 1B (strain NCTC 13174 / 8081): tpiA (A1JHZ7; by sequence model)
- Yersinia pestis: tpiA (Q8ZJK9; by sequence model)
- Yersinia pestis (strain Pestoides F): tpiA (A4TSA1; by sequence model)
- Yersinia pestis bv. Antiqua (strain Angola): tpiA (A9R6B0; by sequence model)
- Yersinia pestis bv. Antiqua (strain Antiqua): tpiA (Q1C2A4; by sequence model)
- Yersinia pestis bv. Antiqua (strain Nepal516): tpiA (Q1CD40; by sequence model)
- Yersinia pseudotuberculosis serotype I (strain IP32953): tpiA (Q66GA1; by sequence model)
- Yersinia pseudotuberculosis serotype IB (strain PB1/+): tpiA (B2JZB1; by sequence model)
- Yersinia pseudotuberculosis serotype O:1b (strain IP 31758): tpiA (A7FCW8; by sequence model)
- Yersinia pseudotuberculosis serotype O:3 (strain YPIII): tpiA (B1JQ90; by sequence model)
- Zea mays (Maize): (P12863)
- Zygosaccharomyces bailii: TPI1 (Q9C401)

Literature: PMID:9442062, PMID:6092857, PMID:16978361, PMID:22773791, PMID:17242514, PMID:17957775, PMID:22120738, PMID:20694739

Enzyme classification: EC 5.3.1.1, triose-phosphate isomerase
Gene Ontology function: GO:0004807 triose-phosphate isomerase activity
Cross-references: Reactome R-HSA-70481.6; M-CSA M0324; Reactome R-HSA-70454.5; KEGG R01015; EcoCyc TRIOSEPISOMERIZATION-RXN; MetaCyc TRIOSEPISOMERIZATION-RXN
Rhea entry RHEA:18585. (part 2 of 2)
